Organism: Saccharomyces cerevisiae (strain RM11-1a) (Baker's yeast)

Sub-pathway: L-ornithine and N-acetyl-L-glutamate from L-glutamate and N(2)-acetyl-L-ornithine (cyclic)
Step 1 of 1: Arginine biosynthesis bifunctional protein ArgJ, mitochondrial, gene ARG7, UniProt B3LLV5, EC 2.3.1.35, 2.3.1.1
  N(2)-acetyl-L-ornithine + L-glutamate = N-acetyl-L-glutamate + L-ornithine [RHEA:15349]
  L-glutamate + acetyl-CoA = N-acetyl-L-glutamate + CoA + H(+) [RHEA:24292]
  Location: Mitochondrion matrix
  Function: Catalyzes two activities which are involved in the cyclic version of arginine biosynthesis: the synthesis of acetylglutamate from glutamate and acetyl-CoA, and of ornithine by transacetylation between acetylornithine and glutamate.
  Evidence for the pathway: by sequence model

Sub-pathway: N(2)-acetyl-L-ornithine from L-glutamate
Step 1 of 4: Amino-acid acetyltransferase, mitochondrial, gene ARG2, UniProt B3LQ40, EC 2.3.1.1
  L-glutamate + acetyl-CoA = N-acetyl-L-glutamate + CoA + H(+) [RHEA:24292]
  Regulation: Feedback inhibition by L-arginine.
  Location: Mitochondrion
Step 1 of 4: Arginine biosynthesis bifunctional protein ArgJ, mitochondrial, gene ARG7, UniProt B3LLV5, EC 2.3.1.35, 2.3.1.1
  N(2)-acetyl-L-ornithine + L-glutamate = N-acetyl-L-glutamate + L-ornithine [RHEA:15349]
  L-glutamate + acetyl-CoA = N-acetyl-L-glutamate + CoA + H(+) [RHEA:24292]
  Location: Mitochondrion matrix
  Evidence for the pathway: by sequence model

Pathway: L-arginine biosynthesis (amino-acid biosynthesis) in Saccharomyces cerevisiae (strain RM11-1a) (Baker's yeast).
